Text mining of the figure suggests these Homo sapiens genes: AKT1, PDK1, AKT2, SGK1

Caption: Model depicting the regulation of DNA damage-induced germ cell apoptosis by C. elegans PI3K pathway components. DAF-2 promotes apoptosis independently of AKT-1 by selectively engaging AKT-2 to regulate DAF-16 (AKT-1 inhibits CEP-1 from within damaged germ cells). PDK-1 functions through CED-4 and at least partially through AKT-2/DAF-16 to promote apoptosis downstream of CEP-1 and EGL-1. Although PDK-1 cannot promote apoptosis in the absence of CEP-1 and EGL-1, both DAF-2 and PDK-1 are required for amplification of LET-60/Ras signals that promote MPK-1/ERK phosphorylation and increase damage-induced apoptosis in the germline. SGK-1 promotes damage-induced germ cell apoptosis independently of the canonical Insulin/IGF-1 pathway. Arrows indicate activation, cross-hatches inhibition
Paper: Noncanonical control of C. elegans germline apoptosis by the insulin/IGF-1 and Ras/MAPK signaling pathways. A J Perrin, et al. Cell Death Differ. 2013 Jan;20(1):97-107. PMC3524627, F8
Pathway figure: Model depicting the regulation of DNA damage-induced germ cell apoptosis by C
